A drug

Properties
- Formula: C6H6O3
- Exact mass: 126.0317
- Mol weight: 126.11

Efficacy
- Antispasmodic, Cathechol-O-methyltransferase (COMT) inhibitor

Targets
- COMT

Pathways of the targets
- Steroid hormone biosynthesis (hsa00140)
- Tyrosine metabolism (hsa00350)
- Dopaminergic synapse (hsa04728)

Class
- Neuropsychiatric agent
- DG01497  Catechol O-methyltransferase inhibitor

Name of this drug: Phloroglucinol (JAN)
KEGG drug D00152
Also called: Dilospan S (TN)

Classification
- Anatomical Therapeutic Chemical (ATC) classification > A ALIMENTARY TRACT AND METABOLISM > A03 DRUGS FOR FUNCTIONAL GASTROINTESTINAL DISORDERS > A03A DRUGS FOR FUNCTIONAL GASTROINTESTINAL DISORDERS > A03AX Other drugs for functional gastrointestinal disorders > A03AX12 Phloroglucinol
- Drug groups > Neuropsychiatric agent > DG01497  Catechol O-methyltransferase inhibitor > DG00050  Phloroglucinol
- Target-based classification of drugs > Enzymes > Transferases (EC2) > Methyltransferases > COMT

Comment
- Same as: C02183
- ATC code: A03AX12
- Chemical structure group: DG00050

Cross-references
- CAS: 108-73-6
- PubChem: 7847220
- PDB-CCD: 13X[PDBj]
- LigandBox: D00152
- NIKKAJI: J2.866E
